Reaction: H2O + Succinyl-KSTYIKASEPPVRR-NH2 <-> SEPPVRR-NH2 + Succinyl-KSTYIKA (SABIO-RK)

Human herpesvirus 6: Serine endopeptidases (EC 3.4.21). Source: Autoprocessing and peptide substrates for human herpesvirus 6 proteinase (PMID 9756878).
  H2O + Succinyl-KSTYIKASEPPVRR-NH2 => Succinyl-KSTYIKA + SEPPVRR-NH2; recombinant; pH 8.5, 21 °C; Km(Succinyl-KSTYIKASEPPVRR-NH2) 0.0006 M, kcat/Km(Succinyl-KSTYIKASEPPVRR-NH2) 600 M^-1 s^-1, kcat 0.3 s^-1